EC 1.1.1.9: D-xylulose reductase (BRENDA) (part 1 of 4)
Reaction: xylitol + NAD+ = D-xylulose + NADH + H+
Class: Oxidoreductases > Acting on the CH-OH group of donors > With NAD+ or NADP+ as acceptor
Synonyms: 2,3-cis-polyol(DPN) dehydrogenase (C3-5), D-xylulose reductase A, erythritol dehydrogenase, GmXDH, IoXyl2p, McXDH, More, NAD+-dependent XDH, NAD+-dependent xylitol dehydrogenase, NAD+-linked xylitol dehydrogenase, NAD-dependent xylitol dehydrogenase, NADH-dependent XDH, NADH-dependent xylitol dehydrogenase, nicotinamide adenine dinucleotide-dependent xylitol dehydrogenase 2, pentitol-DPN dehydrogenase, Ps-XDH, PsXDH, reductase, D-xylulose, RpXDH, slSDH, SpXYL2.2, SsXyl2p, TdXyl2p, XDH, XDH-Y25, xdhA, XL2, XYL2, XYL2.1, XYL2.2, xylitol dehydrogenase, xylitol dehydrogenase 2, xylitol-2-dehydrogenase
BRENDA pathways: degradation of sugar alcohols
KEGG pathways: Fructose and mannose metabolism; Glycerolipid metabolism; Pentose and glucuronate interconversions
MetaCyc pathways: L-arabinose degradation II; cytidine-5'-diphosphate-glycerol biosynthesis; glycerol degradation II; glycerol degradation V; ribitol degradation I; xylitol degradation I

Hickman, J.; Ashwell, G. A sensitive and stereospecific enzymatic assay for xylulose (1959), J. Biol. Chem., 234, 758-761.
Organisms: Cavia porcellus
Substrates and products: D-ribitol + NAD+ -> D-ribulose + NADH; D-sorbitol + NAD+ -> D-fructose + NADH + H+; D-xylulose + NADH + H+ <=> xylitol + NAD+; L-arabitol + NAD+ -> ?; L-erythrulose + NADH -> erythritol + NAD+ (reduction at the same rate as D-xylulose); L-iditol + NAD+ -> ?; no reduction of D-ribose and D-galacturonic acid; no oxidation of threitol, xylitol, sorbitol, D-iditol; no reduction of D-ribulose; no reduction of D/L-xylose; xylitol + NAD+ <=> D-xylulose + NADH + H+
Cofactors: no activity with NADPH; no activity with NADP+; at high concentrations of xylitol 1.5% as effective as NAD+; NAD+; NADH
Metals and ions: no evidence for metal requirement
Activators (+): cysteine (of partially purified preparation)
Inhibitors (-): D-xylulose (high concentration); no inhibition by EDTA or iodoacetate; PCMB (complete inhibition)
KM: 0.66 mM for D-xylulose
Localisation: cytoplasm
Source tissue: liver
pH optimum: 7 (substrate reduction)
pH range: 4-8 (about 75% of maximal reduction activity at pH 4.0 and 8.0)
Stability: crude water extract from liver acetone-powder unstable; freezing/thawing inactivates, 8 cycles lead to 89% loss of activity and 11 cycles to complete inactivation
Storage: -10°C, acetone precipitate stable for weeks; 0°C, partially purified stable for weeks
Organic solvents: Acetone (stable to precipitation with 50% v/v)
Purification: partial

Jakoby, W.B.; Fredericks, J. Erythritol dehydrogenase from Aerobacter aerogenes (1961), Biochim. Biophys. Acta, 48, 26-32.
Organisms: Klebsiella aerogenes
Substrates and products: D-arabitol + NAD+ -> ?; D-xylulose + NADH + H+ <=> xylitol + NAD+; dihydroxyacetone + NADH -> glycerol + NAD+; erythritol + NAD+ <=> L-erythrulose + NADH; glycerol + NAD+ -> ?; L-arabitol + NAD+ -> ?; L-erythrulose + NADH <=> erythritol + NAD+; L-xylulose + NADH -> L-xylitol + NAD+; no oxidation of threitol, xylitol, sorbitol, D-iditol; no reduction of D-fructose, L-sorbose and D-tagatose; specific for polyols of 5 or less carbon bearing cis-hydroxy groups in C2 and C3; xylitol + NAD+ <=> D-xylulose + NADH + H+
Cofactors: no activity with NADPH; no activity with NADP+; at high concentrations of xylitol 1.5% as effective as NAD+; NAD+; NADH
Metals and ions: Mg2+ (activation at high concentration); Mn2+ (requirement); no activation by Zn2+, Cu2+, Ca2+, Ni2+, Co2+, Fe2+
Inhibitors (-): EDTA
Specific activity: 3.1 µmol/min/mg
Localisation: cytoplasm
pH optimum: 6.7 (reduction of erythrulose); 8.6 (oxidation of erythritol)
pH stability: 6.8-7.4 (90% of maximal activity retained at pH 6.8 and 7.4 at 2°C); 7 (24 h stable at 2°C)
Stability: 2-mercaptoethanol stabilizes during purification; EDTA stabilizes during purification
Storage: 2°C, 90% of maximal activity retained at pH 6.8 and 7.4 after 24 h
Purification: partial

Chiang, C.; Knight, S.G. A new pathway of pentose metabolism (1960), Biochem. Biophys. Res. Commun., 3, 554-559.
Organisms: Penicillium chrysogenum
Substrates and products: D-xylulose + NADH + H+ <=> xylitol + NAD+; xylitol + NAD+ <=> D-xylulose + NADH + H+
Cofactors: NAD+; NADH

Yang, V.W.; Jeffries, T.W. Purification and properties of xylitol dehydrogenase from the xylose-fermenting yeast Candida shehatae (1990), Appl. Biochem. Biotechnol., 26, 197-206.
Organisms: Scheffersomyces shehatae
Natural substrates and products: Xylitol + NAD+ <=> ? (inducible pathway of xylose catabolism)
Substrates and products: D-ribitol + NAD+ <=> D-ribulose + NADH; D-ribulose + NADH <=> D-ribitol + NAD+; D-sorbitol + NAD+ -> D-fructose + NADH + H+ (oxidation at about 45%); D-xylulose + NADH + H+ <=> xylitol + NAD+; no oxidation of ribitol; no oxidation of mannitol; xylitol + NAD+ <=> D-xylulose + NADH + H+
Cofactors: no activity with NADP+; at high concentrations of xylitol 1.5% as effective as NAD+; very low activity with NADPH; NAD+; NADH
KM: 0.037 mM for NADH; 0.16 mM for D-sorbitol; 13.8 mM for xylulose; 18.5 mM for xylitol
Specific activity: 15.95 µmol/min/mg
Localisation: cytoplasm
Subunits: dimer (2 * 40000, SDS-PAGE)
Molecular weight: 40000 Da (2 * 40000, SDS-PAGE); 82000 Da (gel filtration)
pH optimum: 7.2 (xylitol formation); 8.6 (D-xylulose formation)
Storage: -20°C, stable with 50% v/v glycerol

Bolen, P.L.; Roth, K.A.; Freer, S.N. Affinity purifications of aldose reductase and xylitol dehydrogenase from the xylose-fermenting yeast Pachysolen tannophilus (1986), Appl. Environ. Microbiol., 52, 660-664.
Organisms: Pachysolen tannophilus
Protein: strain Boidin et Adzet
Natural substrates and products: Xylitol + NAD+ -> ?
Cofactors: NAD+; NADH
Specific activity: 0.9 µmol/min/mg
Localisation: cytoplasm
Subunits: tetramer (2 * 40400 + 2 * 41800, SDS-PAGE)
Molecular weight: 40400 Da (2 * 40400 + 2 * 41800, SDS-PAGE); 41800 Da (2 * 40400 + 2 * 41800, SDS-PAGE); 172000 Da (gel filtration)

Alizade, M.A.; Brendel, K.; Gaede, K. Chirality of xylitol-oxidizing enzymes from mammalian liver (1976), FEBS Lett., 67, 41-44.
Organisms: Cavia porcellus
Substrates and products: D-ribitol + NAD+ -> D-ribulose + NADH; D-sorbitol + NAD+ -> D-fructose + NADH + H+; xylitol + NAD+ -> D-xylulose + NADH + H+
Cofactors: NAD+ (stereochemistry of hydrogen transfer from xylitol, ribitol or sorbitol to NAD+ is of the (R)- or A-type); NADH
Localisation: cytoplasm
Source tissue: liver

Doten, R.C.; Mortlock, R.P. Inducible xylitol dehydrogenases in enteric bacteria (1985), J. Bacteriol., 162, 845-848.
Organisms: Morganella morganii, Providencia stuartii, Serratia marcescens
Natural substrates and products: Xylitol + NAD+ -> ? [Serratia marcescens, Morganella morganii, Providencia stuartii]
Substrates and products: D-ribitol + NAD+ -> D-ribulose + NADH [Morganella morganii, Providencia stuartii]; D-ribitol + NAD+ -> D-ribulose + NADH (oxidation at 11% of the rate of xylitol oxidation) [Serratia marcescens]; D-sorbitol + NAD+ -> D-fructose + NADH + H+ (rate of xylitol oxidation at 67%) [Morganella morganii]; D-sorbitol + NAD+ -> D-fructose + NADH + H+ (rate of xylitol oxidation at 56%) [Providencia stuartii]; D-sorbitol + NAD+ -> D-fructose + NADH + H+ (rate of xylitol oxidation at 118%) [Serratia marcescens]; D-xylulose + NADH + H+ <=> xylitol + NAD+ [Serratia marcescens, Morganella morganii, Providencia stuartii]; no reduction of D/L-xylose [Serratia marcescens, Morganella morganii, Providencia stuartii]; no reduction of L-xylulose [Serratia marcescens, Morganella morganii, Providencia stuartii]; no oxidation of ribitol [Serratia marcescens, Morganella morganii, Providencia stuartii]; xylitol + NAD+ <=> D-xylulose + NADH + H+ [Serratia marcescens, Morganella morganii, Providencia stuartii]
Cofactors: NAD+ [Serratia marcescens, Morganella morganii, Providencia stuartii]; NADH [Serratia marcescens, Morganella morganii, Providencia stuartii]
KM: 7.1 mM for xylitol [Serratia marcescens]; 12.6 mM for xylitol [Providencia stuartii]; 16.4 mM for xylitol [Morganella morganii]; 496 mM for ribitol [Serratia marcescens]
Specific activity: 0.11 µmol/min/mg [Serratia marcescens, Morganella morganii]; 0.22 µmol/min/mg [Providencia stuartii]
Localisation: cytoplasm [Serratia marcescens, Morganella morganii, Providencia stuartii]
Molecular weight: 130000 Da (PAGE) [Serratia marcescens]; 142000 Da (PAGE) [Morganella morganii]; 155000 Da (PAGE) [Providencia stuartii]
Purification: partial [Serratia marcescens, Morganella morganii, Providencia stuartii]

Morimoto, S.; Matsuo, M.; Azuma, K.; Sinskey, A.J. Purification and properties of D-xylulose reductase from Pachysolen tannophilus (1986), J. Ferment. Technol., 64, 219-225.
Organisms: Pachysolen tannophilus
Substrates and products: D-ribitol + NAD+ -> D-ribulose + NADH (85% of the rate of xylitol oxidation); D-sorbitol + NAD+ -> D-fructose + NADH + H+ (rate of xylitol oxidation at 95%); glycerol + NAD+ -> ? (poor substrate); no oxidation of inositol, meso-erythritol and D-(+)-arabitol; no oxidation of mannitol; xylitol + NAD+ -> D-xylulose + NADH + H+
Cofactors: no oxidation of ribitol or sorbitol with NADP+; NAD+
Metals and ions: KCl (slight activation); Mg2+; NaCl (activation); NH4Cl (activation)
Activators (+): cysteine (slight activation); glycine (slight activation); GSH (activation)
Inhibitors (-): AgNO3; CuSO4; cysteine (at 294 mM); FeSO4; HgCl2 (complete inhibition); iodoacetate (complete inhibition); MnSO4; NaCl (at 160 mM); NH4Cl (at 310 mM); Pb(CH3COO)2; ZnSO4 (complete inhibition)
KM: 11 mM for xylitol; 30 mM for D-sorbitol; 50 mM for ribitol
Specific activity: 29.9 µmol/min/mg
Localisation: cytoplasm
Subunits: tetramer (4 * 40000, SDS-PAGE)
Molecular weight: 40000 Da (4 * 40000, SDS-PAGE); 120000 Da (gel filtration)
pH optimum: 9.1-10 (substrate oxidation, plateau)
pH range: 8.7-10.5 (about 80% of maximal oxidation activity at pH 8.7 and 10.5)
Temperature optimum: 55 °C
Temperature range: 35-68 °C (about half-maximal activity at 35°C and 68°C)
pH stability: 7-9 (stable)
Thermal stability: 25 °C (and below stable); 60 °C (complete inactivation within 5 min)
Stability: freezing/thawing inactivates, 8 cycles lead to 89% loss of activity and 11 cycles to complete inactivation
Storage: -15°C, 60% loss of activity after 1 month; -2°C, purified stable for a month; 0°C, 34% loss of activity within a month

Persson, B.; Hallborn, J.; Walfridsson, M.; Hahn-Haegerdal, B.; Keraenen, S.; Penttilae, M.; Joernvall, H. Dual relationships of xylitol and alcohol dehydrogenases in families of two protein types (1993), FEBS Lett., 324, 9-14.
Organisms: Scheffersomyces stipitis
Substrates and products: D-sorbitol + NAD+ -> D-fructose + NADH + H+; xylitol + NAD+ -> D-xylulose + NADH + H+
Cofactors: NAD+

Ikeuchi, T.; Kiritani, R.; Azuma, M.; Ooshima, H. Effect of D-glucose on induction of xylose reductase and xylitol dehydrogenase in Candida tropicalis in the presence of NaCl (2000), J. Basic Microbiol., 40, 167-175.
Organisms: Candida tropicalis
Substrates and products: xylitol + NAD+ -> D-xylulose + NADH + H+
Cofactors: NAD+; NADP+

Kern, M.; Haltrich, D.; Nidetzky, B.; Kulbe, K.D. Induction of aldose reductase and xylitol dehydrogenase activities in Candida tenuis CBS 4435 (1997), FEMS Microbiol. Lett., 149, 31-37.
Organisms: Yamadazyma tenuis, Yamadazyma tenuis CBS 4435
Protein: CBS 4435 [Yamadazyma tenuis, Yamadazyma tenuis CBS 4435]
Substrates and products: xylitol + NAD+ -> D-xylulose + NADH + H+ [Yamadazyma tenuis, Yamadazyma tenuis CBS 4435]
Activators (+): D-Lyxose (induces activity) [Yamadazyma tenuis]; D-xylose (induces activity) [Yamadazyma tenuis]; L-arabinose (induces activity) [Yamadazyma tenuis]
Specific activity: 2 µmol/min/mg [Yamadazyma tenuis]

Singh, A.; Schuegerl, K. Induction and regulation of D-xylose catabolizing enzymes in Fusarium oxysporum (1992), Biochem. Int., 28, 481-488.
Organisms: Fusarium oxysporum
Substrates and products: xylitol + NAD+ -> D-xylulose + NADH + H+
Activators (+): D-glucose (induces activity); D-xylose (induces activity); glycerol (induces activity)
Specific activity: 0.68 µmol/min/mg

Takamizawa, K.; Uchida, S.; Hatsu, M.; Suzuki, T.; Kawai, K. Development of a xylitol biosensor composed of xylitol dehydrogenase and diaphorase (2000), Can. J. Microbiol., 46, 350-357.
Organisms: Candida tropicalis
Substrates and products: D-ribitol + NAD+ -> D-ribulose + NADH; D-sorbitol + NAD+ -> D-fructose + NADH + H+; D-xylulose + NADH + H+ <=> xylitol + NAD+; xylitol + NAD+ <=> D-xylulose + NADH + H+
Cofactors: NAD+ (xylitol oxidation favors NAD+ over NADP+, but xylulose reduction favors NADPH over NADH); NADP+ (xylitol oxidation favors NAD+ over NADP+, but xylulose reduction favores NADPH over NADH)
KM: 0.038 mM for NAD+; 49.8 mM for xylitol
Specific activity: 130 µmol/min/mg
pH optimum: 8
Temperature optimum: 50 °C
Purification: partial

Palnitkar, S.; Lachke, A. Effect of nitrogen sources on oxidoreductive enzymes and ethanol production during D-xylose fermentation by Candida shehatae (1992), Can. J. Microbiol., 38, 258-260.
Organisms: Scheffersomyces shehatae
Substrates and products: xylitol + NAD+ -> D-xylulose + NADH + H+
Specific activity: 0.15-0.18 µmol/min/mg (depending on nitrogen source in culture medium)

Richard, P.; Toivari, M.H.; Penttilae, M. Evidence that the gene YLR070c of Saccharomyces cerevisiae encodes a xylitol dehydrogenase (1999), FEBS Lett., 457, 135-138.
Organisms: Saccharomyces cerevisiae
Substrates and products: D-xylulose + NADH + H+ <=> xylitol + NAD+; xylitol + NAD+ <=> D-xylulose + NADH + H+
Activators (+): D-xylose (induces activity)
KM: 0.1 mM for NAD+; 0.24 mM for NADH; 1.1 mM for D-xylulose; 25 mM for xylitol
Cloning: overexpression in Saccharomyces cerevisiae

Jin, Y.S.; Jeffries, T.W. Changing flux of xylose metabolites by altering expression of xylose reductase and xylitol dehydrogenase in recombinant Saccharomyces cerevisiae (2003), Appl. Biochem. Biotechnol., 105 -108, 277-286.
Organisms: Scheffersomyces stipitis
Protein: expressed in Saccharomyces cerevisiae
Application: synthesis (use of enzyme in xylose fermentation, metabolic flux partitioning from xylitol to xylulose depends on aeration and enzyme activity, increased aeration results in less xylitol accumulation and more xylulose accumulation, increase in enzyme activity can reduce xylitol formation)

Alves, L.A.; Vitolo, M.; Felipe, M.G.; de Almeida e Silva, J.B. Xylose reductase and xylitol dehydrogenase activities of Candida guilliermondii as a function of different treatments of sugarcane bagasse hemicellulosic hydrolysate employing experimental design (2002), Appl. Biochem. Biotechnol., 98-100, 403-413.
Organisms: Meyerozyma guilliermondii
Protein: growth in pretreated sugarcane bagasse hydrolysate
Application: biotechnology (pretreatment of sugarcane bagasse hydrolysate to eliminate toxic compounds unsuitable for use as growth medium in xylitol production. Optimization of adsorption time, type of acid used, concentration and charcoal leads to a high ratio of xylose reductase, EC1.1.1.21, to xylitol dehydrogenase, EC1.1.1.9, of 4.5)

Mayer, G.; Kulbe, K.D.; Nidetzky, B. Utilization of xylitol dehydrogenase in a combined microbial/enzymatic process for production of xylitol from D-glucose (2002), Appl. Biochem. Biotechnol., 98-100, 577-589.
Organisms: Candida sp. HA 167
Protein: recombinant enzyme
Substrates and products: D-xylitol + NAD+ -> D-xylulose + NADH + H+
Cofactors: NAD+; NADH
KM: 10 mM for D-xylulose (25°C, pH 9.0)
Variants: synthesis (use of enzyme in a process for producing xylitol from D-glucose)

Lima, L.H.; das Gracas de Almeida Felipe, M.; Vitolo, M.; Torres, F.A. Effect of acetic acid present in bagasse hydrolysate on the activities of xylose reductase and xylitol dehydrogenase in Candida guilliermondii (2004), Appl. Microbiol. Biotechnol., 65, 734-738.
Organisms: Meyerozyma guilliermondii
Cofactors: NAD+; NADH
Activators (+): Sodium acetate (1 g/l in reaction medium, about 15% increase of activity)
Application: synthesis (use of enzyme in production of xylitol from bagasse hydrolysate, enzyme activity is higher in medium containing acetic acid than in control medium)

Sugiyama, M.; Suzuki, S.; Tonouchi, N.; Yokozeki, K. Cloning of the xylitol dehydrogenase gene from Gluconobacter oxydans and improved production of xylitol from D-arabitol (2003), Biosci. Biotechnol. Biochem., 67, 584-591.
Organisms: Gluconobacter oxydans
Protein: strain ATCC 621
Substrates and products: D-sorbitol + NAD+ <=> D-fructose + NADH + H+; D-xylitol + NAD+ <=> D-xylulose + NADH + H+; D-xylulose + NADH + H+ <=> D-xylitol + NAD+
Cofactors: NAD+; NADH
Inhibitors (-): CaCl2 (1 mM, 70% inhibition); not inhibitory: MgCl2, ZnCl2, CoCl2, CuCl2 at 1 mM, EDTA at 10 mM; NiCl2 (1 mM, complete inhibition)
Specific activity: 113 µmol/min/mg (substrate D-xylitol, pH 10, 30°C); 220 µmol/min/mg (substrate D-sorbitol, pH 10, 30°C)
Localisation: cytoplasm
Variants: strain overexpressing enzyme has improved xylitol productivity, production of up to 57g/l xylitol from 225 g/l D-arabitol, via D-xylulose
Subunits: x * 27800, deduced from genen sequence, x * 27000, SDS-PAGE
Molecular weight: 27000 Da (x * 27800, deduced from genen sequence, x * 27000, SDS-PAGE); 27800 Da (x * 27800, deduced from genen sequence, x * 27000, SDS-PAGE)
pH optimum: 5 (reduction of D-xylulose); 11 (oxidation of xylitol)
Application: biotechnology (strain overexpressing enzyme has improved xylitol productivity, production of up to 57g/l xylitol from 225 g/l D-arabitol, via D-xylulose)

Panagiotou, G.; Kekos, D.; Macris, B.J.; Christakopoulos, P. Purification and characterisation of NAD+-dependent xylitol dehydrogenase from Fusarium oxysporum. (2002), Biotechnol. Lett., 24, 2089-2092.
Organisms: Fusarium oxysporum
Substrates and products: D-sorbitol + NAD+ -> D-fructose + NADH + H+ (69% of activity against D-xylitol); D-xylitol + NAD+ -> D-xylulose + NADH + H+; no substrate: glycerol
Cofactors: NAD+; NADH
Metals and ions: MnCl2 (10 mM, increase of activity by 100%)
Inhibitors (-): CaCl2 (10 mM, 8% inhibition); CuSO4 (10 mM, no residual activity); EDTA (dialysis overnight, 80% residual activity); MgCl2 (10 mM, 4% inhibition)
KM: 0.14 mM for NAD+; 94 mM for D-xylitol
Specific activity: 250 µmol/min/mg (pH 8.4, 30°C)
Subunits: dimer (2 * 48000, SDS-PAGE)
Molecular weight: 48000 Da (2 * 48000, SDS-PAGE); 94000 Da (PAGE)
pH range: 9-10 (fully active)
Temperature optimum: 45 °C
pI: 4.2 (isoelectric focusing)
pH stability: 6-7 (24 h, fully stable)
Thermal stability: 30 °C (1 h, completely stable); 50 °C (1 h, no residual activity)
Stability: 30°C, pH 6-7, 24 h, fully stable

Nidetzky, B.; Helmer, H.; Klimacek, M.; Lunzer, R.; Mayer, G. Characterization of recombinant xylitol dehydrogenase from Galactocandida mastotermitis expressed in Escherichia coli (2003), Chem. Biol. Interact., 143-144, 533-542.
Organisms: Candida sp. HA 167
Protein: expressed in Escherichia coli
Substrates and products: D-fructose + NADH + H+ -> D-sorbitol + NAD+; D-sorbitol + NAD+ <=> D-fructose + NADH + H+; D-xylitol + NAD+ <=> D-xylulose + NADH + H+; D-xylulose + NADH + H+ <=> D-xylitol + NAD+ (specific for transferring the 4-pro-R hydrogen of NADH); specific for transferring the 4-pro-R hydrogen of NADH
Cofactors: NAD+; NADH
Metals and ions: no significant content of Mg2+; Zn2+ (0.9 molecules per subunit)
kcat: 114 s-1 for D-sorbitol (25°C, pH 7.5, Tris-HCl); 143 s-1 for xylitol (25°C, pH 7.5, Tris-HCl); 170 s-1 for xylitol (25°C, pH 7.5, potassium phosphate); 920 s-1 for D-fructose (25°C, pH 7.5, Tris-HCl); 1500 s-1 for D-xylulose (25°C, pH 7.5, Tris-HCl); 1800 s-1 for D-xylulose (25°C, pH 7.5, potassium phosphate)
Subunits: homotetramer (4 * 38000, SDS-PAGE)
Molecular weight: 38000 Da (4 * 38000, SDS-PAGE); 160000 Da (gel filtration)
pI: 6 (isoelectric focusing)
Purification: recombinant enzyme

Godoy de Andrade Rodrigues, D.C.; Silverio da Silva, S.; Vitolo, M. Influence of pH on the xylose reductase activity of Candida guilliermondii during fed-batch xylitol bioproduction (2002), J. Basic Microbiol., 42, 201-206.
Organisms: Meyerozyma guilliermondii
Protein: fed-batch growth, controlled pH 6.0
Substrates and products: D-xylitol + NAD+ -> D-xylulose + NADH + H+; D-xylulose + NADH + H+ -> D-xylitol + NAD+
Cofactors: NAD+; NADH
Specific activity: 0.567 µmol/min/mg (25°C)
Localisation: soluble
Application: synthesis (optimization of xylitol production, using fed-batch process and controlled pH 6.0 gives maximum enzyme activity)

Tran, L.H.; Kitamoto, N.; Kawai, K.; Takamizawa, K.; Suzuki, T. Cloning and expression of a NAD+-dependent xylitol dehydrogenase gene (xdhA) of Aspergillus oryzae (2004), J. Biosci. Bioeng., 97, 419-422.
Organisms: Aspergillus oryzae
Protein: xdhA (Q86ZV0) (expression in Escherichia coli)
Subunits: x * 38197, deduced from gene sequence, x * 36500, SDS-PAGE
Molecular weight: 36500 Da (x * 38197, deduced from gene sequence, x * 36500, SDS-PAGE); 38197 Da (x * 38197, deduced from gene sequence, x * 36500, SDS-PAGE)
Names used: xdhA

Cortez, E.V.; Pessoa, A.Jr.; das Gracas de Almeida Felipe, M.; Roberto, I.C.; Vitolo, M. Optimized extraction by cetyl trimethyl ammonium bromide reversed micelles of xylose reductase and xylitol dehydrogenase from Candida guilliermondii homogenate (2004), J. Chromatogr. B, 807, 47-54.
Organisms: Meyerozyma guilliermondii
Protein: growth in sugar cane bagasse hydrolysate
Substrates and products: D-xylitol + NAD+ -> D-xylulose + NADH + H+
Cofactors: NAD+; NADH
KM: 12 mM for D-xylitol (pH 8.2, 22°C); 323 mM for NAD+ (pH 8.2, 22°C)
Purification: optimized extraction by cetyl trimethyl ammonium bromide reversed micelles

Yablochkova, E.N.; Bolotnikova, O.I.; Mikhailova, N.P.; Nemova, N.N.; Ginak, A.I. The activity of xylose reductase and xylitol dehydrogenase in yeasts (2003), Microbiology, 72, 414-417.
Organisms: Candida parapsilosis, Candida tropicalis, Candida tropicalis Y-456, Kluyveromyces marxianus, Kluyveromyces marxianus Y-488, Meyerozyma guilliermondii, Meyerozyma guilliermondii Y-1017, Pachysolen tannophilus, Scheffersomyces shehatae, Scheffersomyces shehatae Y-1632, Scheffersomyces stipitis, [Candida] diddensiae, [Candida] diddensiae F-3, [Candida] intermedia, [Candida] silvanorum, [Candida] silvanorum VGI-II
Substrates and products: D-xylitol + NAD+ -> D-xylulose + NADH + H+ [Meyerozyma guilliermondii, Candida tropicalis, Kluyveromyces marxianus, Pachysolen tannophilus, Candida parapsilosis, Scheffersomyces stipitis, Scheffersomyces shehatae, [Candida] intermedia, [Candida] diddensiae, [Candida] silvanorum, Kluyveromyces marxianus Y-488, Meyerozyma guilliermondii Y-1017, [Candida] diddensiae F-3, [Candida] silvanorum VGI-II, Candida tropicalis Y-456, Scheffersomyces shehatae Y-1632]; specific for NAD+ [Meyerozyma guilliermondii, Candida tropicalis, Kluyveromyces marxianus, Pachysolen tannophilus, Candida parapsilosis, Scheffersomyces stipitis, Scheffersomyces shehatae, [Candida] intermedia, [Candida] diddensiae, [Candida] silvanorum, Kluyveromyces marxianus Y-488, Meyerozyma guilliermondii Y-1017, [Candida] diddensiae F-3, [Candida] silvanorum VGI-II, Candida tropicalis Y-456, Scheffersomyces shehatae Y-1632]
Cofactors: NAD+ [Meyerozyma guilliermondii, Candida tropicalis, Kluyveromyces marxianus, Pachysolen tannophilus, Candida parapsilosis, Scheffersomyces stipitis, Scheffersomyces shehatae, [Candida] intermedia, [Candida] diddensiae, [Candida] silvanorum]; NADH [Meyerozyma guilliermondii, Candida tropicalis, Kluyveromyces marxianus, Pachysolen tannophilus, Candida parapsilosis, Scheffersomyces stipitis, Scheffersomyces shehatae, [Candida] intermedia, [Candida] diddensiae, [Candida] silvanorum]

Karhumaa, K.; Hahn-Haegerdal, B.; Gorwa-Grauslund, M.F. Investigation of limiting metabolic steps in the utilization of xylose by recombinant Saccharomyces cerevisiae using metabolic engineering (2005), Yeast, 22, 359-368.
Organisms: Saccharomyces cerevisiae
Natural substrates and products: investigation of limiting metabolic steps in the utilization of xylose by recombinant Saccharomyces cerevisiae using metabolic engineering
Names used: XDH

Böer, E.; Wartmann, T.; Schmidt, S.; Bode, R.; Gellissen, G.; Kunze, G. Characterization of the AXDH gene and the encoded xylitol dehydrogenase from the dimorphic yeast Arxula adeninivorans (2005), Antonie van Leeuwenhoek, 87, 233-243.
Organisms: Blastobotrys adeninivorans
Protein: axdh1 (Q6KAV2)
Substrates and products: D-ribulose + NADH + H+ -> ?; D-sorbitol + NAD+ => D-fructose + NADH + H+; L-sorbose + NADH + H+ -> ?; ribitol + NAD+ -> ?; xylitol + NAD+ <=> D-xylulose + NADH + H+
Cofactors: NAD+ (no activity with NADP+); NADH (no activity with NADPH)
KM: 0.7 mM for D-ribulose (35°C, pH 7.5, native enzyme); 0.9 mM for L-sorbose (35°C, pH 7.5, native enzyme); 2 mM for D-xylulose (35°C, pH 7.5, native enzyme); 4 mM for xylitol (35°C, pH 7.5, native enzyme); 4 mM for D-sorbitol (35°C, pH 7.5, native enzyme); 5.2 mM for xylitol (35°C, pH 7.5, recombinant enzyme)
kcat: 74 s-1 for D-ribulose (35°C, pH 7.5, native enzyme); 216 s-1 for L-sorbose (35°C, pH 7.5, native enzyme); 302.9 s-1 for D-xylulose (35°C, pH 7.5, native enzyme); 528 s-1 for D-sorbitol (35°C, pH 7.5, native enzyme); 2115 s-1 for xylitol (35°C, pH 7.5, recombinant enzyme); 2644 s-1 for xylitol (35°C, pH 7.5, native enzyme)
Subunits: dimer (2 * 40300, calculated from sequence)
Molecular weight: 40300 Da (2 * 40300, calculated from sequence); 72000 Da (native enzyme, gel filtration, non-denaturing PAGE); 80000 Da (recombinant enzyme, gel filtration, non-denaturing PAGE)
pH optimum: 7.5 (native and recombinant enzyme)
Temperature optimum: 35 °C (native and recombinant enzyme)
pH stability: 7.2-7.9 (stable)
Cloning: expression in Escherichia coli

Ko, B.S.; Kim, J.; Kim, J.H. Production of xylitol from D-xylose by a xylitol dehydrogenase gene-disrupted mutant of Candida tropicalis (2006), Appl. Environ. Microbiol., 72, 4207-4213.
Organisms: Candida tropicalis
Natural substrates and products: xylitol + NAD+ -> D-xylulose + NADH + H+ (key enzyme in D-xylose metabolism)
Application: biotechnology (the productivity and yield of xylitol fermentation by the XYL2-disrupted mutant are remarkably enhanced by screening suitable cosubstrates and optimizing the process)

Mayerhoff, Z.D.; Roberto, I.C.; Franco, T.T. Response surface methodology as an approach to determine the optimal activities of xylose reductase and xylitol dehydrogenase enzymes from Candida mogii (2006), Appl. Microbiol. Biotechnol., 70, 761-767.
Organisms: [Candida] mogii

Rodrigues, R.C.; Sene, L.; Matos, G.S.; Roberto, I.C.; Pessoa, A.; Felipe, M.G. Enhanced xylitol production by precultivation of Candida guilliermondii cells in sugarcane bagasse hemicellulosic hydrolysate (2006), Curr. Microbiol., 53, 53-59.
Organisms: Meyerozyma guilliermondii
Application: biotechnology (cells previously grown in sugar cane bagasse hemicellulosic hydrolysate are effective in enhancing xylitol production by keeping the xylose reductase (EC 1.1.1.21) activity at high levels, reducing the xylitol dehydrogenase (EC 1.1.1.9) activity and increasing xylitol volumetric productivity (26.5%) with respect to the inoculum cultivated in semidefined medium.Therefore, inoculum adaptation to sugar cane bagasse hemicellulosic hydrolysate is an important strategy to improve xylitol productivity)

Watanabe, S.; Kodaki, T.; Makino, K. Complete reversal of coenzyme specificity of xylitol dehydrogenase and increase of thermostability by the introduction of structural zinc (2005), J. Biol. Chem., 280, 10340-10349.
Organisms: Scheffersomyces stipitis
Protein: XYL2 (P22144)
Substrates and products: xylitol + NAD+ -> D-xylulose + NADH + H+; xylitol + NADP+ -> D-xylulose + NADPH + H+
Cofactors: NAD+ (kcat/Km for wild-type enzyme is 2760/min*mM); NADP+ (kcat/Km for wild-type enzyme is 0.65/min*mM)
KM: 0.152 mM for NAD+ (pH 9.0, 35°C, mutant enzyme D207A/I208R/F209Y); 0.162 mM for NAD+ (pH 9.0, 35°C, mutant enzyme D207A/F209S); 0.265 mM for NAD+ (pH 9.0, 35°C, mutant enzyme D207A/I208R/F209T); 0.381 mM for NAD+ (pH 9.0, 35°, wild-type enzyme); 0.403 mM for NAD+ (pH 9.0, 35°C, mutant enzyme D207A); 0.498 mM for NAD+ (pH 9.0, 35°C, mutant enzyme I208R); 0.538 mM for NAD+ (pH 9.0, 35°C, mutant enzyme N211R); 0.568 mM for NAD+ (pH 9.0, 35°C, mutant enzyme D207A/I208R); 0.638 mM for xylitol (pH 9.0, 35°C, cofactor: NADP+, mutant enzyme D207A/I208R/F209T); 0.638 mM for NADP+ (pH 9.0, 35°C, mutant enzyme D207A/I208R/F209T); 0.665 mM for NAD+ (pH 9.0, 35°C, mutant enzyme I208R/F209S); 0.731 mM for xylitol (pH 9.0, 35°C, cofactor: NADP+, mutant enzyme D207A/I208R/F209Y); 0.731 mM for NADP+ (pH 9.0, 35°C, mutant enzyme D207A/I208R/F209Y); 0.739 mM for NAD+ (pH 9.0, 35°C, mutant enzyme S96C/S99CY102C); 0.848 mM for NAD+ (pH 9.0, 35°C, mutant enzyme F209S); 0.897 mM for xylitol (pH 9.0, 35°C, cofactor: NADP+, mutant enzyme D207A/I208R/F209S); 0.897 mM for NADP+ (pH 9.0, 35°C, mutant enzyme D207A/I208R/F209S); 1.04 mM for xylitol (pH 9.0, 35°C, cofactor: NADP+, mutant enzyme S96C/S99C/Y102C/D207A/I208R/F209S/N211R); 1.04 mM for NADP+ (pH 9.0, 35°C, mutant enzym S96C/S99C/Y102C/D207A/I208R/F209S/N211R); 1.18 mM for xylitol (pH 9.0, 35°C, cofactor: NADP+, mutant enzyme S96C/S99C/Y102C/D207A/I208R/F209S); 1.18 mM for NADP+ (pH 9.0, 35°C, mutant enzyme S96C/S99C/Y102C/D207A/I208R/F209S); 1.3 mM for NAD+ (pH 9.0, 35°C, mutant enzyme D207A/I208R/F209S); 1.38 mM for xylitol (pH 9.0, 35°C, cofactor: NADP+, mutant enzyme D207A/I208R/F209S/N211R); 1.38 mM for NADP+ (pH 9.0, 35°C, mutant enzyme D207A/I208R/F209S/N211R); 4-5.4 mM for xylitol (pH 9.0, 35°C, cofactor: NAD+, mutant enzyme I208R/F209S); 7.6 mM for NAD+ (pH 9.0, 35°C, mutant enzym S96C/S99C/Y102C/D207A/I208R/F209S/N211R); 9.19 mM for NADP+ (pH 9.0, 35°C, mutant enzyme I208R/F209S); 9.56 mM for xylitol (pH 9.0, 35°C, cofactor: NADP+, mutant enzyme S96C/S99CY102C); 9.56 mM for NADP+ (pH 9.0, 35°C, mutant enzyme S96C/S99CY102C); 9.96 mM for xylitol (pH 9.0, 35°C, cofactor: NADP+, mutant enzyme D207A/F209S); 9.96 mM for NADP+ (pH 9.0, 35°C, mutant enzyme D207A/F209S); 11.3 mM for NADP+ (pH 9.0, 35°C, mutant enzyme D207A/I208R); 17.3 mM for NAD+ (pH 9.0, 35°C, mutant enzyme D207A/I208R/F209S/N211R); 21.1 mM for NADP+ (pH 9.0, 35°C, mutant enzyme I208R); 21.7 mM for xylitol (pH 9.0, 35°, cofactor: NAD+, wild-type enzyme); 22.2 mM for xylitol (pH 9.0, 35°C, cofactor: NAD+, mutant enzyme D207A); 23.5 mM for NAD+ (pH 9.0, 35°C, mutant enzyme S96C/S99C/Y102C/D207A/I208R/F209S); 24.2 mM for xylitol (pH 9.0, 35°C, cofactor: NAD+, mutant enzyme D207A/I208R); 27.4 mM for xylitol (pH 9.0, 35°C, cofactor: NAD+, mutant enzyme N211R); 28.9 mM for NADP+ (pH 9.0, 35°C, mutant enzyme F209S); 29.5 mM for xylitol (pH 9.0, 35°C, cofactor: NAD+, mutant enzyme I208R); 30.3 mM for xylitol (pH 9.0, 35°C, cofactor: NAD+, mutant enzyme S96C/S99CY102C); 34.1 mM for xylitol (pH 9.0, 35°C, cofactor: NAD+, mutant enzyme F209S); 45.2 mM for xylitol (pH 9.0, 35°C, cofactor: NAD+, mutant enzyme D207A/F209S); 50.1 mM for xylitol (pH 9.0, 35°C, cofactor: NAD+, mutant enzyme D207A/I208R/F209Y); 55.7 mM for xylitol (pH 9.0, 35°C, cofactor: NAD+, mutant enzyme D207A/I208R/F209S); 56.5 mM for NADP+ (pH 9.0, 35°C, mutant enzyme N211R); 97.8 mM for xylitol (pH 9.0, 35°C, cofactor: NAD+, mutant enzyme D207A/I208R/F209T); 120 mM for NADP+ (pH 9.0, 35°C, mutant enzyme D207A); 170 mM for NADP+ (pH 9.0, 35°, wild-type enzyme)
kcat: 0.017 s-1 for NADP+ (pH 9.0, 35°C, mutant enzyme D207A/I208R/F209T); 0.052-2.1 s-1 for NAD+ (pH 9.0, 35°C, mutant enzyme D207A/I208R); 0.145 s-1 for NADP+ (pH 9.0, 35°C, mutant enzyme I208R/F209S); 0.5 s-1 for NAD+ (pH 9.0, 35°C, mutant enzym S96C/S99C/Y102C/D207A/I208R/F209S/N211R); 0.91 s-1 for NADP+ (pH 9.0, 35°C, mutant enzyme S96C/S99CY102C); 1 s-1 for NAD+ (pH 9.0, 35°C, mutant enzyme D207A/I208R/F209Y); 1 s-1 for NAD+ (pH 9.0, 35°C, mutant enzyme I208R/F209S); 1.83 s-1 for NADP+ (pH 9.0, 35°, wild-type enzyme); 2-8 s-1 for NADP+ (pH 9.0, 35°C, mutant enzyme D207A/I208R); 3.33 s-1 for NAD+ (pH 9.0, 35°C, mutant enzyme D207A/F209S); 4 s-1 for NAD+ (pH 9.0, 35°C, mutant enzyme D207A/I208R/F209S); 4.67 s-1 for NADP+ (pH 9.0, 35°C, mutant enzyme N211R); 5.17 s-1 for NAD+ (pH 9.0, 35°C, mutant enzyme D207A); 5.17 s-1 for NAD+ (pH 9.0, 35°C, mutant enzyme D207A/I208R/F209T); 5.7 s-1 for NADP+ (pH 9.0, 35°C, mutant enzyme D207A); 6.17 s-1 for NADP+ (pH 9.0, 35°C, mutant enzyme D207A/I208R/F209Y); 8 s-1 for NADP+ (pH 9.0, 35°C, mutant enzyme D207A/F209S); 9.83 s-1 for NADP+ (pH 9.0, 35°C, mutant enzyme F209S); 10 s-1 for NADP+ (pH 9.0, 35°C, mutant enzyme I208R); 10.33 s-1 for NAD+ (pH 9.0, 35°C, mutant enzyme D207A/I208R); 13.17 s-1 for NAD+ (pH 9.0, 35°C, mutant enzym S96C/S99C/Y102C/D207A/I208R/F209S/N211R); 16.9 s-1 for NAD+ (pH 9.0, 35°C, mutant enzyme N211R); 17.5 s-1 for NAD+ (pH 9.0, 35°, wild-type enzyme); 18 s-1 for NAD+ (pH 9.0, 35°C, mutant enzyme D207A/I208R/F209S/N211R); 20.33 s-1 for NAD+ (pH 9.0, 35°C, mutant enzyme F209S); 22.83 s-1 for NAD+ (pH 9.0, 35°C, mutant enzyme N211R); 23.8 s-1 for NAD+ (pH 9.0, 35°C, mutant enzyme I208R); 23.83 s-1 for NAD+ (pH 9.0, 35°C, mutant enzyme D207A/I208R/F209S/N211R); 29.5 s-1 for NAD+ (pH 9.0, 35°C, mutant enzyme S96C/S99C/Y102C/D207A/I208R/F209S); 30.33 s-1 for NAD+ (pH 9.0, 35°C, mutant enzyme S96C/S99CY102C); 32.83 s-1 for NADP+ (pH 9.0, 35°C, mutant enzyme D207A/I208R/F209T); 41.7 s-1 for NADP+ (pH 9.0, 35°C, mutant enzyme D207A/I208R/F209S); 64 s-1 for NADP+ (pH 9.0, 35°C, mutant enzyme D207A/I208R/F209S/N211R); 183.3 s-1 for NADP+ (pH 9.0, 35°C, mutant enzym S96C/S99C/Y102C/D207A/I208R/F209S/N211R); 210 s-1 for NADP+ (pH 9.0, 35°C, mutant enzyme S96C/S99C/Y102C/D207A/I208R/F209S)
Specific activity: specific activity of wild-type and mutant enzymes
Variants: D207A (kcat/Km for NAD+ is 3.6fold lower than wild-type value, kcat/Km for NADP+ is 4.3fold higher than wild-type value); D207A/F209S (kcat/Km for NAD+ is 2.2fold lower than wild-type value, kcat/Km for NADP+ is 745fold higher than wild-type value); D207A/I208R (kcat/Km for NAD+ is 2.5fold lower than wild-type value, kcat/Km for NADP+ is 229fold higher than wild-type value); D207A/I208R/F209S (kcat/Km for NAD+ is 15.2fold lower than wild-type value, kcat/Km for NADP+ is 4292fold higher than wild-type value, increased thermostability); D207A/I208R/F209S/N211R (kcat/Km for NAD+ is 32.9fold lower than wild-type value, kcat/Km for NADP+ is 4292fold higher than wild-type value, increased thermostability); D207A/I208R/F209T (kcat/Km for NAD+ is 2.4fold lower than wild-type value, kcat/Km for NADP+ is 4754fold higher than wild-type value); D207A/I208R/F209Y (kcat/Km for NAD+ is 6.9fold lowerthan wild-type value, kcat/Km for NADP+ is 788fold higher than wild-type value); F209S (kcat/Km for NAD+ is 1.9fold lower than wild-type value, kcat/Km for NADP+ is 31.4fold higher than wild-type value); I208R (kcat/Km for NAD+ is nearly identical to wild-type value, kcat/Km for NADP+ is 44fold higher than wild-type value); I208R/F209S (kcat/Km for NAD+ is 30.7fold lower than wild-type value, kcat/Km for NADP+ is 1.5fold higher than wild-type value); N211R (kcat/Km for NAD+ is 1.1fold lower than wild-type value, kcat/Km for NADP+ is 7.6fold higher than wild-type value); S96C/S99C/Y102C/D207A/I208R/F209S (kcat/Km for NAD+ is 36.7fold lower than wild-type value, kcat/Km for NADP+ 16462is fold higher than wild-type value); S96C/S99C/Y102C/D207A/I208R/F209S/N211R (kcat/Km for NAD+ is 26.5fold lower than wild-type value, kcat/Km for NADP+ is 16154fold higher than wild-type value); S96C/S99CY102C (kcat/Km for NAD+ is 1.1fold lower than wild-type value, kcat/Km for NADP+ is 8.8fold higher than wild-type value)
Cloning: expression in Escherichia coli
Purification: recombinant enzyme